A KEGG ortholog group

[Pathways]
Viral life cycle - HIV-1 (map03250)

[Diseases]
Lymphatic malformation (H00535)

This ortholog is MyoD family inhibitor domain-containing protein.
KEGG ortholog K27688
Symbol: MDFIC

[Genes in model organisms]
Homo sapiens (human): MDFIC
Mus musculus (house mouse): Mdfic
Rattus norvegicus (rat): Mdfic
Danio rerio (zebrafish): mdfic

[Cross-references]
TC: 1.A.75.1

[References]
Thebault S et al. Molecular cloning of a novel human I-mfa domain-containing protein that differently regulates human T-cell leukemia virus type I and HIV-1 expression. J Biol Chem 275:4848-57 (2000) doi:10.1074/jbc.275.7.4848
